EC 6.3.2.31: coenzyme F420-0:L-glutamate ligase (BRENDA)
Synonyms: bifunctional F420 biosynthesis protein FbiB, BQ2027_MB3290, CofE, CofE-AF, F420-0:gamma-glutamyl ligase, FbiB, MJ0768
BRENDA pathways: factor 420 biosynthesis
KEGG pathways: Methane metabolism; Microbial metabolism in diverse environments
MetaCyc pathways: factor 420 polyglutamylation

Li, H.; Graupner, M.; Xu, H.; White, R.H. CofE catalyzes the addition of two glutamates to F420-0 in F420 coenzyme biosynthesis in Methanococcus jannaschii (2003), Biochemistry, 42, 9771-9778.
Organisms: Methanocaldococcus jannaschii
Protein: cofE (Q58178)
Natural substrates and products: L-glutamate + GTP + coenzyme F420-0 -> GDP + phosphate + coenzyme gamma-F420-1 (step in the biosynthesis of coenzyme F420)
Substrates and products: L-glutamate + ATP + coenzyme F420-0 -> ADP + phosphate + coenzyme F420-1; L-glutamate + dGTP + coenzyme F420-0 -> dGDP + phosphate + coenzyme F420-1 (coenzyme F420-1 is coenzyme F420 with one glutamic acid residue attached via its alpha-NH2 to F420-0); L-glutamate + GTP + coenzyme F420-0 -> GDP + phosphate + coenzyme F420-1 (coenzyme F420-1 is coenzyme F420 with one glutamic acid residue attached via its alpha-NH2 to F420-0); L-glutamate + UTP + coenzyme F420-0 -> UDP + phosphate + coenzyme F420-1 (coenzyme F420-1 is coenzyme F420 with one glutamic acid residue attached via its alpha-NH2 to F420-0); CofE incubated with 10 mM beta-glutamate, D-glutamate, gamma-glutamylglutamate, DL-2-amino-3-phosphonopropionic acid, 2-carboxyethylphosphonic acid, or L-R-aminoadipic acid produces no F420-1
Metals and ions: Co2+ (divalent cation requirement, maximum CofE activity is observed with the addition of 10 mM MnCl2); K+ (CofE absolutely requires a monovalent cation for activity, the greatest extent of activation is achieved by K+, with maximum stimulation occurring at 0.2 M KCl, NH4+ stimulates activity to a lesser extent, extent, whereas Na+ and Li+ have no effect on CofE activity. A mixture of Mn2+, Mg2+, and K+ is the most effective); Mg2+ (divalent cation requirement, maximum CofE activity is observed with the addition of 10 mM MnCl2. The combination of 5 mM MgCl2 and 2-5 mM of MnCl2 supports the highest activity); Mn2+ (divalent cation requirement, maximum CofE activity is observed with the addition of 10 mM MnCl2. The combination of 5 mM MgCl2 and 2-5 mM of MnCl2 supports the highest activity); NH4+ (CofE absolutely requires a monovalent cation for activity, the greatest extent of activation is achieved by K+, NH4+ stimulates activity to a lesser extent, whereas Na+ and Li+ have no effect on CofE activity. A mixture of Mn2+, Mg2+, and K+ is the most effective)
Activators (+): no change of CofE activity is observed when the enzyme is assayed with the addition of 10 mM dithiothreitol to the reaction mixture
Inhibitors (-): beta,gamma-CH2-GTP (5 mM, 56% inhibition); Ca2+ (10 mM, only 26% F420-0 is converted to F420-1); Cs2+ (in the presence of either Rb+ or Cs+ at 0.2 M concentration, the only product of reaction is F420-1); GDP (5 mM, 67% inhibition); no significant inhibition when CofE is incubated with the following compound (10 mM): L-aspartate, Lglutamine, L-homocysteic acid, or DL-amino-4-phosphono-butyric acid; Rb+ (in the presence of either Rb+ or Cs+ at 0.2 M concentration, the only product of reaction is F420-1); Zn2+ (10 mM, only 26% F420-0 is converted to F420-1)
KM: 0.001 mM for coenzyme gamma-F420-0 (pH 8.5, 50°C)
Subunits: homodimer (2 * 27150, calculated from sequence)
Molecular weight: 27150 Da (2 * 27150, calculated from sequence); 52100 Da (gel filtration)
pH optimum: 8.5 (with 50 mM CHES/Na+ buffer)
Temperature optimum: 60 °C
Temperature range: 35-80 °C (35°C: about 30% of maximal activity, 80°C: about 55% of maximal activity)
Thermal stability: 80 °C (15 min, 30% loss of activity)
Cloning: expressed in Escherichia coli
Purification: recombinant enzyme
Names used: CofE; F420-0:gamma-glutamyl ligase; MJ0768

Nocek, B.; Evdokimova, E.; Proudfoot, M.; Kudritska, M.; Grochowski, L.L.; White, R.H.; Savchenko, A.; Yakunin, A.F.; Edwards, A.; Joachimiak, A. Structure of an amide bond forming F(420):gamma-glutamyl ligase from Archaeoglobus fulgidus - a member of a new family of non-ribosomal peptide synthases (2007), J. Mol. Biol., 372, 456-469.
Organisms: Archaeoglobus fulgidus DSM 4304
Protein: cofE (O28028)
Natural substrates and products: L-glutamate + GTP + coenzyme F420-0 -> GDP + phosphate + coenzyme gamma-F420-1 (the enzyme protein catalyzes two distinct and independent reactions, firstly attaching a glutamte via its alpha-NH2 to F420-0. The second reaction (cf. coenzyme F420-1:gamma-glutamyl ligase) is a gamma ligation, taking place when a certain amount of monoglutamylated F420-1 has accumulated)
Metals and ions: Mn2+ (there are two Mn2+-binding sites per monomer within close proximity of the GDP alpha and beta-phosphate groups)
pH optimum: 8.5 (assay at)
Temperature optimum: 50 °C (assay at)
Crystal structure: crystal structure of the enzyme from Archaeoglobus fulgidus and its complex with GDP at 2.5 A and 1.35 A resolution, respectively. CofE-AF crystallization is performed by the sitting-drop and hanging-drop methods using vapor diffusion at 18°C
Names used: CofE-AF

Bashiri, G.; Rehan, A.; Sreebhavan, S.; Baker, H.; Baker, E.; Squire, C. Elongation of the poly-gamma-glutamate tail of F420 requires both domains of the F420 gamma-glutamyl ligase (FbiB) of Mycobacterium tuberculosis (2016), J. Biol. Chem., 291, 6882-6894 .
Organisms: Mycobacterium tuberculosis, Mycobacterium tuberculosis ATCC 25618, Mycobacterium tuberculosis H37Rv
Protein: fbiB (P9WP79) (fbiB (P9WP79): cf. EC 1.3.8.17, EC 6.3.2.34) [Mycobacterium tuberculosis]; fbiB (P9WP79) [Mycobacterium tuberculosis ATCC 25618]; fbiB (P9WP79) (cf. EC 1.3.8.17, EC 6.3.2.34) [Mycobacterium tuberculosis H37Rv]
Substrates and products: GTP + coenzyme F420-0 + L-glutamate -> GDP + phosphate + coenzyme F420-1 [Mycobacterium tuberculosis, Mycobacterium tuberculosis H37Rv, Mycobacterium tuberculosis ATCC 25618]; full-length FbiB adds multiple L-glutamate residues to F420-0 in vitro to produce F420-5, i.e. 5 L-glutamate residues in the poly-gamma-glutamate tail after 24 h, reactions of EC 6.3.2.31 and 6.3.2.34. Communication between the two domains of the protein is critical for full gamma-glutamyl ligase activity. No observed activity for dGTP, ATP, and dATP nucleotides [Mycobacterium tuberculosis, Mycobacterium tuberculosis H37Rv, Mycobacterium tuberculosis ATCC 25618]
Metals and ions: Mn2+ (highest activity in presence of both Na+ and Mn2+, assay in presence of 100mMNaCl, 5mMMnCl2) [Mycobacterium tuberculosis]; Na+ (highest activity in presence of both Na+ and Mn2+, assay in presence of 100mMNaCl, 5mMMnCl2) [Mycobacterium tuberculosis]
Function: physiological function (FbiB produces cofactor F420 with predominantly 5-7 L-glutamate residues in the poly-gamma-glutamate tail, reactions of EC 6.3.2.31 and 6.3.2.34. The N-terminal domain of FbiB is homologous to CofE with an annotated gamma-glutamyl ligase activity, whereas the C-terminal domain has sequence similarity to an FMN-dependent family of nitroreductase enzymes. Communication between the two domains is critical for full gamma-glutamyl ligase activity) [Mycobacterium tuberculosis]
pH optimum: 8.5 [Mycobacterium tuberculosis]
Temperature optimum: 37 °C (assay at) [Mycobacterium tuberculosis]
Crystal structure: crystal structures of the C-terminal domain of FbiB in apo-, F420-0-, and FMN-bound states [Mycobacterium tuberculosis]; structures of the C-terminal domain of FbiB in apo-, F420-0-, and FMN-bound states, displaying distinct sites for F420-0 and FMN ligands that partially overlap [Mycobacterium tuberculosis]
Cloning: expression in Escherichia coli and in Mycobacterium smegmatis [Mycobacterium tuberculosis]
Names used: FbiB [Mycobacterium tuberculosis]

Choi, K.; Bair, T.; Bae, Y.; Daniels, L. Use of transposon Tn5367 mutagenesis and a nitroimidazopyran-based selection system to demonstrate a requirement for fbiA and fbiB in coenzyme F420 biosynthesis by Mycobacterium bovis BCG (2001), J. Bacteriol., 183, 7058-7066 .
Organisms: Mycobacterium tuberculosis variant bovis, Mycobacterium tuberculosis variant bovis ATCC BAA-935
Protein: fbiB (Q7TWV3) (cf. EC 1.3.8.17, EC 6.3.2.34) [Mycobacterium tuberculosis variant bovis, Mycobacterium tuberculosis variant bovis ATCC BAA-935]
Function: physiological function (both genes fbiA and fbiB are essential for normal coenzyme F420-5,6 production. fbiA and fbiB constitute an operon. Very low levels of fbiB mRNA are produced by the fbiA mutant) [Mycobacterium tuberculosis variant bovis]
Names used: bifunctional F420 biosynthesis protein FbiB [Mycobacterium tuberculosis variant bovis]; BQ2027_MB3290 [Mycobacterium tuberculosis variant bovis]; FbiB [Mycobacterium tuberculosis variant bovis]

Purwantini, E.; Loganathan, U.; Mukhopadhyay, B. Coenzyme F420-dependent glucose-6-phosphate dehydrogenase-coupled polyglutamylation of coenzyme F420 in mycobacteria (2018), J. Bacteriol., 200, e00375 .
Organisms: Mycobacterium tuberculosis, Mycobacterium tuberculosis ATCC 25618
Protein: fbiB (P9WP79) (cf. EC 6.3.2.34) [Mycobacterium tuberculosis, Mycobacterium tuberculosis ATCC 25618]
Substrates and products: F420H2 is the preferred substrate for the extension of glutamate chains of F420 by FbiB [Mycobacterium tuberculosis, Mycobacterium tuberculosis ATCC 25618]
Function: physiological function (in vitro, MtbFbiB synthesizes side chains containing up to seven glutamate residues if cofactor F420 is presented to the enzyme in a two-electron reduced state (F420H2). The polyglutamylation process requires the assistance of F420-dependent glucose-6-phosphate dehydrogenase (Fgd) which reduces F420 to F420H2. Starting with F420-0H2, the amino-terminal domain of FbiB may build F420-2H2, which is then transferred to the carboxy-terminal domain for further glutamylation. F420-2H2 modifies the carboxy-terminal domain structurally to accommodate longer glutamyl chains) [Mycobacterium tuberculosis]

Purwantini, E.; Loganathan, U.; Mukhopadhyay, B. Coenzyme F420-dependent glucose-6-phosphate dehydrogenase-coupled polyglutamylation of coenzyme F420 in Mycobacteria (2018), J. Bacteriol., 200, e00375-18 .
Organisms: Mycobacterium tuberculosis, Mycobacterium tuberculosis ATCC 25618
Protein: fbiB (P9WP79) [Mycobacterium tuberculosis, Mycobacterium tuberculosis ATCC 25618]
Natural substrates and products: GTP + coenzyme F420-0 + L-glutamate -> GDP + phosphate + coenzyme F420-1 (reduced coenzyme F420 (F420H2) is the true substrate of F420-0-gamma-glutamyl ligase for the attachment of more than two glutamate residues to the coenzyme) [Mycobacterium tuberculosis, Mycobacterium tuberculosis ATCC 25618]
pH optimum: 8.5 (assay at) [Mycobacterium tuberculosis]
Temperature optimum: 37 °C (assay at) [Mycobacterium tuberculosis]
Names used: FbiB [Mycobacterium tuberculosis]